Organism: Homo sapiens

Ligands in cell-cell communication lists:
- WNT1 (Proto-oncogene Wnt-1): listed by CellPhoneDB v5; Signaling by WNT; ligand-receptor; PMID 24532711
- WNT11 (Protein Wnt-11): listed by CellPhoneDB v5; Signaling by WNT; ligand-receptor; PMID 24532711
- WNT16 (Protein Wnt-16): listed by CellPhoneDB v5; Signaling by WNT; ligand-receptor; PMID 24532711
- WNT2 (Protein Wnt-2): listed by CellPhoneDB v5; Signaling by WNT; ligand-receptor; PMID 24032637
- WNT2B (Protein Wnt-2b): listed by CellPhoneDB v5; Signaling by WNT; ligand-receptor; PMID 24532711
- WNT3 (Proto-oncogene Wnt-3): listed by CellPhoneDB v5; Signaling by WNT; ligand-receptor; PMID 24532711
- WNT3A (Protein Wnt-3a): listed by CellPhoneDB v5; Signaling by WNT; ligand-receptor; PMID 24532711
- WNT4 (Protein Wnt-4): listed by CellPhoneDB v5; Signaling by WNT; ligand-receptor; PMID 24532711
- WNT5A (Protein Wnt-5a): listed by CellPhoneDB v5; Signaling by WNT; ligand-receptor; PMID 24032637
- WNT5B (Protein Wnt-5b): listed by CellPhoneDB v5; Signaling by WNT; ligand-receptor; PMID 24532711
- WNT6 (Protein Wnt-6): listed by CellPhoneDB v5; Signaling by WNT; ligand-receptor; PMID 24532711
- WNT7A (Protein Wnt-7a): listed by CellPhoneDB v5; Signaling by WNT; ligand-receptor; PMID 24532711
- WNT7B (Protein Wnt-7b): listed by CellPhoneDB v5; Signaling by WNT; ligand-receptor; PMID 24532711
- WNT8A (Protein Wnt-8a): listed by CellPhoneDB v5; Signaling by WNT; ligand-receptor; PMID 24532711
- WNT8B (Protein Wnt-8b): listed by CellPhoneDB v5; Signaling by WNT; ligand-receptor; PMID 24532711
- WNT9A (Protein Wnt-9a): listed by CellPhoneDB v5; Signaling by WNT; ligand-receptor; PMID 24532711
- WNT9B (Protein Wnt-9b): listed by CellPhoneDB v5; Signaling by WNT; ligand-receptor; PMID 24532711

Receptor: LRP6+FZD2